Calcium regulation in cardiac cells
Mus musculus pathway, WikiPathways WP553
This pathway was inferred from Homo sapiens pathway WP536 (r95108)] with a 96.0% conversion rate.
Classified as: calcium/calcium-mediated signaling pathway; cardiac muscle cell; cardiovascular system disease

Calcium is a common signaling mechanism, as once it enters the cytoplasm it exerts allosteric regulatory affects on many enzymes and proteins. Calcium can act in signal transduction after influx resulting from activation of ion channels or as a second messenger caused by indirect signal transduction pathways such as G protein-coupled receptors. Movement of calcium ions from the extracellular compartment to the intracellular compartment alters membrane depolarisation. This is seen in the heart, during the plateau phase of ventricular contraction. In this example, calcium acts to maintain depolarisation of the heart.

Source: Wikipedia

How the pathway is wired (the order is not curated; it follows the arrows of the diagram):
1. Ca²⁺ leads to Ca²⁺ (with Cacna1b, Cacna1d)
2. Epinephrine leads to Adrenergic Receptor
3. Na⁺ leads to G alpha i/o/z (with Chrm4, Chrm2)
4. G alpha i/o/z leads to (Kcnj3, Kcnj5)
5. G alpha i/o/z leads to Anxa6
6. Acetylcholine leads to M1 Muscarinic Receptor
7. Adra1d leads to Gnaq (inhibited by arrestin/GRK)
8. Adra1d leads to G
9. Adrb3 leads to Gnas (inhibited by arrestin/GRK)
10. Gnas leads to Adenylyl Cyclases
11. Gnas leads to G bg
12. Adenylyl Cyclases leads to cAMP (also taking part, side not shown in the drawing: ATP)
13. cAMP leads to Protein Kinase A
14. Protein Kinase A inhibits IP3 Receptors
15. K⁺ leads to K⁺ (with (Kcnj3, Kcnj5))
16. Plcb3 leads to PIP2
17. PIP2 leads to IP3
18. PIP2 leads to DAG
19. IP3 leads to (Casq1, Casq2, Calr) (stimulated by (Itpr2, Itpr1, Itpr3))
20. IP3 leads to IP4
21. IP3 leads to IP3 Receptors (dashed line)
22. (Casq1, Casq2, Calr) leads to Ca²⁺ (stimulated by (Itpr2, Itpr1, Itpr3))
23. IP4 leads to IP3 Receptors
24. K⁺ leads to K⁺ (with Kcnb1)
25. (Casq1, Calr, Ca²⁺) <-> Ca²⁺ (also taking part, side not shown in the drawing: (Casq1, Casq2, Calr))
26. Ca²⁺ stimulates (Ryr2, Ryr1, Ryr3)
27. (Ryr2, Ryr1, Ryr3) leads to Ca²⁺
28. Fkbp1a leads to FKBP12 (promoted by Protein Kinase A)
29. Na⁺ leads to Na⁺ (promoted by Na+/K+ ATPase (Atp1a4, Atp1b1, Fxyd2, Atp1b2, Atp1b3))
30. Pln + ATP leads to Pln {P} + ADP (promoted by CaM kinase, Protein Kinase A)
31. Na⁺ leads to Na⁺ (promoted by (Slc8a1, Slc8a3))
32. Ca²⁺ + ATP leads to Ca²⁺ + (Pi, ADP) (with (Atp2a3, Atp2a2))
33. Ca²⁺ + ATP leads to Ca²⁺ + (Pi, ADP) (promoted by (Atp2b1, Atp2b3, Atp2b2))
34. Ca²⁺ <-> Ca²⁺ (with Connexin)
35. Ca²⁺ leads to Ca²⁺
36. Ca²⁺ leads to Ca²⁺ (stimulated by (Cacnb1, Cacnb3))
37. Ca²⁺ leads to Ca²⁺ (promoted by (Slc8a1, Slc8a3))
38. K⁺ leads to K⁺ (promoted by Na+/K+ ATPase (Atp1a4, Atp1b1, Fxyd2, Atp1b2, Atp1b3))
39. Membrane Depolarization leads to (Cacnb1, Cacnb3)

Also drawn, without a connecting line: beta Arrestin (Arrb2, Arrb1); Pln {P}; Gnai1; Gnai2; Gnai3; Gnao1; Gnaz; Gja1; Gja8; Gjb1; Gja3; Gjd2; Gjb2; Gja4; GJA10; Gjb3; Gja5; Gjc2; Gjb4; Gjc1; Gjb5; Gjb6

Members (149): Cacnb1, Calm1, Camk2g, Ryr2, Rgs6, Adcy4, Gng2, Adcy1, Camk2a, Prkcb, Cacna1e, Gng13, Rgs1, Atp2b1, Prkaca, Gnai2, Atp2a3, Atp2b3, Gja5, Plcb3, Adra1a, Gnb4, Pln, Rgs20, Gja10, Calm2, Prkacb, Ryr1, Camk4, Adcy5, Pkib, Arrb2, Rgs10, Adra1d, Adrb1, Rgs14, Cacna1s, Chrm4, Chrm2, Cacna1c, Gjc1, Kcnb1, Adcy2, Gja1, Itpr2, Prkar1b, Cacna1d, Camk2d, Gnb3, Cacna1a, Kcnj3, Rgs5, Ywhab, Gnb5, Kcnj5, Ywhaz, Ywhah, Gja3, Itpr1, Atp2b2, Gjb3, Gjb4, Sfn, Prkd1, Gng12, Gnaq, Gng11, Prkcd, Gng7, Gjb6, Gnai3, Prkce, Rgs18, Rgs7, Grk5, Gng8, Pkia, Ryr3, Itpr3, Adcy8, Chrm1, Rgs19, Adra1b, Calm3, Fkbp1a, Gjb1, Gja8, Rgs17, Casq1, Adcy3, Ywhae, Anxa6, Gna11, Gng5, Adcy9, Rgs16, Slc8a1, Ywhaq, Adcy7, Gnaz, Adrb3, Gjb5, Calr, Rgs11, Gngt1, Prkcz, Prkar1a, Gnb2, Pkig, Rgs4, Prkch, Prkar2b, Prkcq, Gng3, Prkca, Gjc2, Gnb1, Casq2, Gnao1, Slc8a3, Atp2a2, Rgs2, Arrb1, Gnas, Gjb2, Cacna1b, Gnai1, Chrm3, Rgs9, Chrm5, Camk2b, Gja4, Gng4, Ywhag, Camk1, Cacnb3, Prkcg, Adcy6, Grk4, Prkar2a, Adrb2, Rgs3, Gjd2, Grk6, Atp1a4, Atp1b1, Fxyd2, Atp1b2, Atp1b3

Compounds: ATP (CAS 1927-31-7), Epinephrine (HMDB0000068), Na⁺ (HMDB0000588), Acetylcholine (CAS 51-84-3), Pi (HMDB0001429), IP4 (CHEBI:16783), DAG, IP3 (Chemspider 388562), ADP (CAS 58-64-0), K⁺ (HMDB0000586), Ca²⁺ (HMDB0000464), cAMP (PubChem-compound 6076), PIP2 (HMDB0010032), ADP (HMDB0001341)

Diagram labels: L-Type Ca2+ Channel; beta gamma; Repolarization; Sarcoplasmic Reticulum; Cytosol; IP3 Receptors; Na+/Ca2+ Exchanger; Dihydropyridine-Sensitive; G alpha i/o/z; Gap Junctions (Connexins)
Notes on components:
- Adcy4: There is no SwissProt entry for a full-length sequence in mouse. This EST is from the Affymetrix Murine6500 chip.
- Adcy5: There is no SwissProt entry for a full-length sequence in mouse. This EST is from the Affymetrix Murine6500 chip.
- DAG: DAG = aspartate-alanine-glycine
- Adcy2: There is no SwissProt entry for a full-length sequence in mouse. This EST is from the Affymetrix Murine6500 chip.
- Ywhaz: PMID: 9861170 PMID: 1317796
- Prkce: This EST is listed on the Affymetrix Murine6500 chip. The SwissProt entry name is KPCE MOUSE.
References:
- Marks AR (2003) Calcium and the heart: a question of life and death. J Clin Invest. PMID 12618512